Bak1 (MGI:MGI:1097161)
GO-CAM causal activity model. Organism: Mus musculus.

Annotated activities:
- Bak1 acts causally upstream of or within intrinsic apoptotic signaling pathway in response to DNA damage (occurs in thymus; occurs in thymocyte) [genetic interaction: PMID 15967824]
- Bak1 acts causally upstream of or within extrinsic apoptotic signaling pathway in absence of ligand (occurs in thymocyte; occurs in thymus) [genetic interaction: PMID 15967824]
- Bak1 acts causally upstream of or within intrinsic apoptotic signaling pathway in response to DNA damage [genetic interaction: PMID 15901672]
- Bak1 acts causally upstream of or within positive regulation of apoptotic process (occurs in stomach epithelium) [mutant phenotype: PMID 17068116]
- Bak1 acts causally upstream of or within negative regulation of endoplasmic reticulum calcium ion concentration (occurs in fibroblast) [genetic interaction: PMID 15613488]
- Bak1 acts causally upstream of or within intrinsic apoptotic signaling pathway in response to endoplasmic reticulum stress (occurs in fibroblast) [genetic interaction: PMID 15776018]
- Bak1 acts causally upstream of or within negative regulation of peptidyl-serine phosphorylation [genetic interaction: PMID 15613488]
- Bak1 acts causally upstream of or within obsolete positive regulation of cysteine-type endopeptidase activity (input Casp12) [genetic interaction: PMID 12847083]
- Bak1 acts causally upstream of or within blood vessel remodeling [genetic interaction: PMID 15955981]
- Bak1 acts causally upstream of or within obsolete positive regulation of cysteine-type endopeptidase activity [mutant phenotype: PMID 11836241, PMID 16893972]
- Bak1 acts causally upstream of or within myeloid cell homeostasis (occurs in bone marrow; acts on population of myeloid lineage restricted progenitor cell) [genetic interaction: PMID 15967824]
- Bak1 acts causally upstream of or within obsolete positive regulation of cysteine-type endopeptidase activity (occurs in fibroblast; input Casp12) [genetic interaction: PMID 15776018]
- Bak1 acts causally upstream of or within limb morphogenesis [genetic interaction: PMID 11163212]
- Bak1 acts causally upstream of or within cell population proliferation (occurs in liver; acts on population of hepatocyte) [direct assay: PMID 9176392]
- Bak1 acts causally upstream of or within extrinsic apoptotic signaling pathway in absence of ligand [genetic interaction: PMID 15680329]
- Bak1 acts causally upstream of or within response to mycotoxin [mutant phenotype: PMID 16893972]
- Bak1 acts causally upstream of or within fibroblast apoptotic process [mutant phenotype: PMID 15901672]
- Bak1 acts causally upstream of or within myeloid cell homeostasis (occurs in blood; acts on population of myeloid cell) [genetic interaction: PMID 15967824]
- Bak1 acts causally upstream of or within B cell negative selection [genetic interaction: PMID 16055554]
- Bak1 acts causally upstream of or within mitochondrial fusion [genetic interaction: PMID 16893972]
- Bak1 acts causally upstream of or within positive regulation of calcium ion transport into cytosol [genetic interaction: PMID 15613488]
- Bak1 acts causally upstream of or within post-embryonic camera-type eye morphogenesis [genetic interaction: PMID 15955981]
- Bak1 acts causally upstream of or within B cell apoptotic process (occurs in B cell) [genetic interaction: PMID 16055554]
- Bak1 acts causally upstream of or within response to gamma radiation (occurs in stomach epithelium) [mutant phenotype: PMID 17068116]
- Bak1 acts causally upstream of or within regulation of cell cycle (occurs in B cell) [genetic interaction: PMID 16055554]
- Bak1 acts causally upstream of or within apoptotic process (occurs in thymus; occurs in thymocyte) [genetic interaction: PMID 15967824]
- Bak1 acts causally upstream of or within thymocyte apoptotic process [genetic interaction: PMID 15967824]
- Bak1 acts causally upstream of or within vagina development (results in development of vagina) [genetic interaction: PMID 11163212]
- Bak1 acts causally upstream of or within homeostasis of number of cells (occurs in brain ventricular layer) [genetic interaction: PMID 11163212]
- Bak1 acts causally upstream of or within B cell homeostasis (acts on population of B cell) [mutant phenotype: PMID 16055554]
- Bak1 acts causally upstream of or within leukocyte homeostasis (occurs in blood) [genetic interaction: PMID 15967824]
- Bak1 acts causally upstream of or within leukocyte homeostasis (occurs in hemolymphoid system) [genetic interaction: PMID 11163212]
- Bak1 acts causally upstream of or within response to fungus [mutant phenotype: PMID 16893972]
- Bak1 acts causally upstream of or within B cell homeostasis (occurs in bone marrow; acts on population of B cell) [genetic interaction: PMID 15967824]
- Bak1 acts causally upstream of or within apoptotic process involved in blood vessel morphogenesis (occurs in eye) [genetic interaction: PMID 15955981]
- Bak1 acts causally upstream of or within apoptotic process involved in blood vessel morphogenesis (occurs in blood vessel) [genetic interaction: PMID 15955981]
- Bak1 has protein binding; input Bcl2l1 [physical interaction: PMID 16705087]
Other statements:
- Bak1 (located in cytosol (part of fibroblast)) [direct assay: PMID 12847083]
- Bak1 (located in endoplasmic reticulum (part of fibroblast)) [direct assay: PMID 12847083]
- Bak1 (located in intracellular anatomical structure) [direct assay: PMID 11146504]
- Bak1 (located in mitochondrial membrane (part of neuron; part of sympathetic nervous system)) [direct assay: PMID 11980919]
- Bak1 (located in mitochondrion (part of fibroblast)) [direct assay: PMID 12847083]
- Bak1 (located in mitochondrion) [direct assay: PMID 17035996]